Organism: Chloroherpeton thalassium (strain ATCC 35110 / GB-78)

Sub-pathway: isopentenyl diphosphate from 1-deoxy-D-xylulose 5-phosphate
Step 1 of 6: 1-deoxy-D-xylulose 5-phosphate reductoisomerase, gene dxr (Ctha_1044), UniProt B3QXY0, EC 1.1.1.267
  1-deoxy-D-xylulose 5-phosphate + NADPH + H(+) => 2-C-methyl-D-erythritol 4-phosphate + NADP(+) [RHEA:13717]
  Cofactors: Mg(2+), Mn(2+)
  Evidence for the pathway: by sequence model
Step 2 of 6: 2-C-methyl-D-erythritol 4-phosphate cytidylyltransferase, gene ispD (Ctha_2474), UniProt B3QXK8, EC 2.7.7.60
  2-C-methyl-D-erythritol 4-phosphate + CTP + H(+) = 4-CDP-2-C-methyl-D-erythritol + diphosphate [RHEA:13429]
  Evidence for the pathway: by sequence model
Step 3 of 6: 4-diphosphocytidyl-2-C-methyl-D-erythritol kinase, gene ispE (Ctha_0721), UniProt B3QW77, EC 2.7.1.148
  4-CDP-2-C-methyl-D-erythritol + ATP = 4-CDP-2-C-methyl-D-erythritol 2-phosphate + ADP + H(+) [RHEA:18437]
  Evidence for the pathway: by sequence model
Step 4 of 6: 2-C-methyl-D-erythritol 2,4-cyclodiphosphate synthase, gene ispF (Ctha_0565), UniProt B3QV82, EC 4.6.1.12
  4-CDP-2-C-methyl-D-erythritol 2-phosphate = 2-C-methyl-D-erythritol 2,4-cyclic diphosphate + CMP [RHEA:23864]
  Cofactors: a divalent metal cation
  Function: Involved in the biosynthesis of isopentenyl diphosphate (IPP) and dimethylallyl diphosphate (DMAPP), two major building blocks of isoprenoid compounds. Catalyzes the conversion of 4-diphosphocytidyl-2-C-methyl-D-erythritol 2-phosphate (CDP-ME2P) to 2-C-methyl-D-erythritol 2,4-cyclodiphosphate (ME-CPP) with a corresponding release of cytidine 5-monophosphate (CMP).
  Evidence for the pathway: by sequence model
Step 6 of 6: 4-hydroxy-3-methylbut-2-enyl diphosphate reductase, gene ispH (Ctha_0114), UniProt B3QSU2, EC 1.17.7.4
  isopentenyl diphosphate + 2 oxidized [2Fe-2S]-[ferredoxin] + H2O = (2E)-4-hydroxy-3-methylbut-2-enyl diphosphate + 2 reduced [2Fe-2S]-[ferredoxin] + 2 H(+) [RHEA:24488]
  dimethylallyl diphosphate + 2 oxidized [2Fe-2S]-[ferredoxin] + H2O = (2E)-4-hydroxy-3-methylbut-2-enyl diphosphate + 2 reduced [2Fe-2S]-[ferredoxin] + 2 H(+) [RHEA:24825]
  Cofactors: [4Fe-4S] cluster
  Function: Catalyzes the conversion of 1-hydroxy-2-methyl-2-(E)-butenyl 4-diphosphate (HMBPP) into a mixture of isopentenyl diphosphate (IPP) and dimethylallyl diphosphate (DMAPP). Acts in the terminal step of the DOXP/MEP pathway for isoprenoid precursor biosynthesis.
  Evidence for the pathway: by sequence model

Pathway: isopentenyl diphosphate biosynthesis via DXP pathway (isoprenoid biosynthesis) in Chloroherpeton thalassium (strain ATCC 35110 / GB-78).
